Pathway: trehalose degradation
Organism: Shigella boydii serotype 4 (strain Sb227)

Class: Glycan degradation

Sub-pathway: D-glucose from alpha,alpha-trehalose
Step 1 of 1: Cytoplasmic trehalase, gene treF (SBO_3518), UniProt Q31VA6, EC 3.2.1.28
  alpha,alpha-trehalose + H2O = alpha-D-glucose + beta-D-glucose [RHEA:32675]
  Location: Cytoplasm
  Function: Hydrolyzes trehalose to glucose. Could be involved, in cells returning to low osmolarity conditions, in the utilization of the accumulated cytoplasmic trehalose, which was synthesized in response to high osmolarity.
  Evidence for the pathway: by sequence model
